leukotriene B5
Homo sapiens, Comparative Toxicogenomics Database, MeSH C040212

Leukotriene B5 binds to protein:
- LTB4R2 (PMID 11006272)
